# Epilepsy, Generalized
Organism: Homo sapiens
Source: DisGeNet, disease

Members (4):
1. CACNB4, CHRNA7, JRK, SCN1A